dimethyl sulfide:menaquinone oxidoreductase
KEGG reaction R09501

## Equation
Dimethyl sulfide + Menaquinone + H2O <=> Dimethyl sulfoxide + Menaquinol

## Compounds
* H2O (C00001, H2O)
* Dimethyl sulfide (C00580, C2H6S)
* Menaquinone (C00828, C16H16O2(C5H8)n)
* Menaquinol (C05819, C16H18O2(C5H8)n)
* Dimethyl sulfoxide (C11143, C2H6OS)

## Substrate-product pairs
* Menaquinone / Menaquinol (RC00819)
* Dimethyl sulfide / Dimethyl sulfoxide (RC02555)

## Pathways
* Sulfur metabolism (map00920)
* Metabolic pathways (map01100)
* Microbial metabolism in diverse environments (map01120)

## Enzymes
* respiratory dimethylsulfoxide reductase (EC 1.8.5.3)

## Orthologs
* dimethyl sulfoxide reductase iron-sulfur subunit (dmsB, K00184)
* dimethyl sulfoxide reductase membrane subunit (dmsC, K00185)
* anaerobic dimethyl sulfoxide reductase subunit A (dmsA, K07306): E. coli dmsA
* anaerobic dimethyl sulfoxide reductase subunit B (dmsB, K07307): E. coli dmsB
* anaerobic dimethyl sulfoxide reductase subunit C (dmsC, K07308): E. coli dmsC
